xie1 (SBML model, repository ICB-DCM/solverstudy)

Organism: Drosophila melanogaster

Compartments: wholeCell (size 1) GO:0005623

Species
- CC: initial 0.5566; UniProt O61735 Clk; UniProt O61734 cyc
- CCPT: initial 0.4982; UniProt O61735 Clk; UniProt O61734 cyc; UniProt P07663 per; UniProt Q59E16 tim
- CLK: initial 3.6628; UniProt O61735 Clk
- CYC: initial 1; fixed; UniProt O61734 cyc
- PDP: initial 4.1953; UniProt Q9TW49
- PER: initial 2.7527; UniProt P07663 per
- PT: initial 0.4014; UniProt P07663 per; UniProt Q59E16 tim
- TIM: initial 2.7527; UniProt Q59E16 tim
- VRI: initial 3.175; UniProt Q9VMS4
- clkm: initial 0.2583
- clkp: initial 0.003185
- pdpm: initial 0.3175
- pdpp: initial 0.003185
- perm: initial 0.2395
- perp: initial 0.003185
- CCbindingpdp: symbol prcpdp; initial 0
- CCbindingPer: symbol prcper; initial 0
- CCbindingtim: symbol prct; initial 0
- CCbindingvri: symbol prcv; initial 0
- PDPbindingclkp: symbol prpc; initial 0
- VRIbindingclkp: symbol prvc; initial 0
- timm: initial 0.2395
- timp: initial 0.003185
- vrim: initial 0.2571
- vrip: initial 0.003185

Reactions
1. CC PT association: PT + CC => CCPT
   rate = wholeCell * CC * PT * bccpt
   GO:0046982
2. clkm translation: (nothing) => CLK
   modifier: clkm (raises the rate)
   rate = wholeCell * clkm * tlclk
   GO:0006412
3. Degradation of per mRNA: perm => (nothing)
   rate = wholeCell * perm * dperm
   GO:0006402
4. perm translation: (nothing) => PER
   modifier: perm (raises the rate)
   rate = wholeCell * perm * tlper
   GO:0006412
5. Degradation of CLK CYK dimer: CC => (nothing)
   rate = wholeCell * CC * dcc
   GO:0044257
6. per transcription: (nothing) => perm
   modifiers: perp (raises the rate), CCbindingPer (raises the rate)
   rate = wholeCell * ((1 - (1 - prcper)^npt) * tcccperp + (1 - prcper)^npt * tcdvpmt) * perp
   GO:0006351
7. vri transcription: (nothing) => vrim
   modifiers: vrip (raises the rate), CCbindingvri (raises the rate)
   rate = wholeCell * ((1 - (1 - prcv)^nvri) * tcccvrip + (1 - prcv)^nvri * tcdvpmt) * vrip
   GO:0006351
8. Degradation of CC PT dimer: CCPT => (nothing)
   rate = wholeCell * CCPT * dccpt
   GO:0044257
9. Degradation of vri mRNA: vrim => (nothing)
   rate = wholeCell * vrim * dvrim
   GO:0006402
10. vrim translation: (nothing) => VRI
   modifier: vrim (raises the rate)
   rate = wholeCell * vrim * tlvri
   GO:0006412
11. VRI protein degradation: VRI => (nothing)
   rate = wholeCell * VRI * dvri
   GO:0044257
12. pdp transcription: (nothing) => pdpm
   modifiers: pdpp (raises the rate), CCbindingpdp
   rate = wholeCell * ((1 - (1 - prcpdp)^npdp) * tcccpdpp + (1 - prcpdp)^npdp * tcdvpmt) * pdpp
   GO:0006351
13. Degradation of pdp mRNA: pdpm => (nothing)
   rate = wholeCell * pdpm * dpdpm
   GO:0006402
14. pdpm translation: (nothing) => PDP
   modifier: pdpm (raises the rate)
   rate = wholeCell * pdpm * tlpdp
   GO:0006412
15. PDP protein degradation: PDP => (nothing)
   rate = wholeCell * PDP * dpdp
   GO:0044257
16. Degradation of PER TIM dimer: PT => (nothing)
   rate = wholeCell * PT * dpt
   GO:0044257
17. clk transcription: (nothing) => clkm
   modifiers: PDPbindingclkp (raises the rate), clkp (raises the rate), VRIbindingclkp (lowers the rate)
   rate = wholeCell * (prvc * tcvriclkp + prpc * tcpdpclkp + (1 - prvc - prpc) * tcclkp) * clkp
   GO:0006351
18. CLK CYC association: CYC + CLK => CC
   rate = wholeCell * CLK * bcc * CYC
   GO:0046982
19. CLK protein degradation: CLK => (nothing)
   rate = wholeCell * CLK * dclk
   GO:0044257
20. CLK CYC dissociation: CC => CYC + CLK
   rate = wholeCell * CC * ubcc
   GO:0043624
21. PER TIM association: TIM + PER => PT
   rate = wholeCell * PER * TIM * bpt
   GO:0046982
22. PER TIM dissociation: PT => TIM + PER
   rate = wholeCell * PT * ubpt
   GO:0043624
23. PER protein degradation: PER => (nothing)
   rate = wholeCell * PER * dper
   GO:0044257
24. tim transcription: (nothing) => timm
   modifiers: timp (raises the rate), CCbindingtim (raises the rate)
   rate = wholeCell * ((1 - (1 - prct)^npt) * tccctimp + (1 - prct)^npt * tcdvpmt) * timp
   GO:0006351
25. Degradation of tim mRNA: timm => (nothing)
   rate = wholeCell * timm * dtimm
   GO:0006402
26. timm translation: (nothing) => TIM
   modifier: timm (raises the rate)
   rate = wholeCell * timm * tltim
   GO:0006412
27. TIM protein degradation: TIM => (nothing)
   rate = wholeCell * TIM * dtim
   GO:0044257
28. CC PT dimer dissociation: CCPT => PT + CC
   rate = wholeCell * CCPT * ubccpt
   GO:0046982
29. CC binding probability in per promoter: (nothing) => CCbindingPer
   modifier: CC (raises the rate)
   rate = wholeCell * (1 - prcper) * bccperp * CC
   GO:0006357
30. CC Unbinding probability in per promoter: CCbindingPer => (nothing)
   rate = wholeCell * prcper * ubccperp
   GO:0006357
31. CC Unbinding probability in vri promoter: CCbindingvri => (nothing)
   rate = wholeCell * ubccvrip * prcv
   GO:0006357
32. CC binding probability in vri promoter: (nothing) => CCbindingvri
   modifier: CC (raises the rate)
   rate = wholeCell * (1 - prcv) * bccvrip * CC
   GO:0006357
33. CC Unbinding probability in pdp1 promoter: CCbindingpdp => (nothing)
   rate = wholeCell * ubccpdpp * prcpdp
   GO:0006357
34. CC binding probability in pdp1 promoter: (nothing) => CCbindingpdp
   modifier: CC (raises the rate)
   rate = wholeCell * (1 - prcpdp) * bccpdpp * CC
   GO:0006357
35. VRI binding clk promoter: (nothing) => VRIbindingclkp
   modifiers: VRI, PDPbindingclkp
   rate = wholeCell * (1 - prvc - prpc) * bvriclkp * VRI
   GO:0030528
36. VRI unbinding clk promoter: VRIbindingclkp => (nothing)
   rate = wholeCell * prvc * ubvriclkp
   GO:0030528
37. PDP binding clk promoter: (nothing) => PDPbindingclkp
   modifiers: PDP, VRIbindingclkp
   rate = wholeCell * (1 - prvc - prpc) * bpdpclkp * PDP
   GO:0003700
38. PDP unbinding clk promoter: PDPbindingclkp => (nothing)
   rate = wholeCell * prpc * ubpdpclkp
   GO:0043433
39. CC binding probability in tim promoter: (nothing) => CCbindingtim
   modifier: CC (raises the rate)
   rate = wholeCell * (1 - prct) * bcctimp * CC
   GO:0006357
40. CC Unbinding probability in tim promoter: CCbindingtim => (nothing)
   rate = wholeCell * prct * ubcctimp
   GO:0006357
41. Degradation of clk mRNA: clkm => (nothing)
   rate = wholeCell * clkm * dclkm
   GO:0006402

Parameters
bcc = 2.349; bccpdpp = 0.062; bccperp = 0.069; bccpt = 51; bcctimp = 0.069; bccvrip = 0.1; bpdpclkp = 1.155; bpt = 1.1; bvriclkp = 1.858; dcc = 0.184; dccpt = 15.06; dclk = 0.2
dclkm = 0.643; dpdp = 0.156; dpdpm = 0.06; dper = 0.62; dperm = 0.053; dpt = 0.279; dtim = 0.62; dtimm = 0.053; dvri = 1.226; dvrim = 0.07; npdp = 6; npt = 5
nvri = 4; tcccpdpp = 9.831; tcccperp = 11; tccctimp = 11; tcccvrip = 16.86; tcclkp = 1.42; tcdvpmt = 0.028; tcpdpclkp = 125.54; tcvriclkp = 0.053; tlclk = 35; tlpdp = 1.87; tlper = 36
tltim = 36; tlvri = 14.68; ubcc = 0.89; ubccpdpp = 0.145; ubccperp = 0.262; ubccpt = 7.89; ubcctimp = 0.262; ubccvrip = 0.276; ubpdpclkp = 0.952; ubpt = 2.93; ubvriclkp = 1.043